EC 2.1.3.3: ornithine carbamoyltransferase (BRENDA) (part 1 of 5)
Reaction: Carbamoyl phosphate + L-ornithine = phosphate + L-citrulline
Class: Transferases > Transferring one-carbon groups > Carboxy- and carbamoyltransferases
Synonyms: anabolic ornithine carbamoyltransferase, anabolic ornithine transcarbamoylase, AOTC, arcB gene product, ArgF, ArgK, aTtOTCase, carbamoyltransferase, carbamoyltransferase, ornithine, carbamylphosphate-ornithine transcarbamylase, catabolic ornithine carbamoyltransferase, catabolic ornithine transcarbamylase, citrulline phosphorylase, cOTC, L-ornithine carbamoyltransferase, L-ornithine carbamyltransferase, L-ornithine transcarbamylase, Lmo0036, MB1684, Mtb OTC, OCT, ornithine carbamoyltransferase, ornithine carbamyl transferase, ornithine carbamyltransferase, ornithine transcarbamoylase, ornithine transcarbamylase, ornithine transcarbamylase 3, OTC, otcase, ROTCase
BRENDA pathways: urea cycle
KEGG pathways: Biosynthesis of secondary metabolites
MetaCyc pathways: L-arginine biosynthesis I (via L-ornithine); L-arginine biosynthesis II (acetyl cycle); L-arginine biosynthesis IV (archaea); L-arginine degradation XIII (reductive Stickland reaction); L-arginine degradation XIV (oxidative Stickland reaction); L-citrulline biosynthesis; L-citrulline degradation; urea cycle

Protein in Escherichia coli: studied in [Legrain 1976, Templeton 1984, Baur 1990, Wang 2008, Sriramoju 2018]; argI (P04391) [Langley 2000, Ngu 2020]
Reaction and mechanism in Escherichia coli: carbamoyl phosphate + L-ornithine = phosphate + L-citrulline (mechanism) [Legrain 1976]
Natural substrates and products in Escherichia coli: carbamoyl phosphate + L-ornithine <=> phosphate + L-citrulline (enzyme belongs to the arginine biosynthesis pathway) [Legrain 1976]; carbamoyl phosphate + L-ornithine -> phosphate + L-citrulline [Sriramoju 2018, Ngu 2020]
Substrates and products in Escherichia coli: carbamoyl phosphate + L-ornithine <=> phosphate + L-citrulline [Legrain 1976]; carbamoyl phosphate + L-ornithine -> phosphate + L-citrulline [Templeton 1984]; carbamoyl phosphate + L-ornithine -> phosphate + citrulline [Baur 1990]
Inhibitors (-) in Escherichia coli: 2,4-diaminobutyrate [Legrain 1976]; arsenate (competitive vs. carbamoylphosphate, noncompetitive vs. ornithine) [Legrain 1976]; glycine [Legrain 1976]; L-2,4-diaminobutyric acid [Legrain 1976]; L-alanine [Legrain 1976]; L-asparagine (weak) [Legrain 1976]; L-isoleucine [Legrain 1976]; L-leucine [Legrain 1976]; L-lysine (weak) [Legrain 1976]; L-norvaline [Legrain 1976]; L-serine (weak) [Legrain 1976]; L-valine [Legrain 1976]; methionine (L-isomer) [Legrain 1976]; ornithine (at high concentrations; noncompetitive substrate inhibition vs. carbamoylphosphate) [Legrain 1976]; phosphate (competitive vs. carbamoylphosphate, noncompetitive vs. ornithine) [Legrain 1976]; N-delta-(phosphosulfamyl)ornithylalanylhomoarginine (trivial name phaseolotoxin, 0.1 mM, 93% inhibition) [Templeton 1984]
Ki in Escherichia coli: 0.4 mM for L-norvaline [Legrain 1976]; 5.5 mM for L-leucine [Legrain 1976]; 7 mM for 2,4-diaminobutyrate [Legrain 1976]; 13 mM for L-alanine [Legrain 1976]; 13.5 mM for L-valine [Legrain 1976]; 14 mM for L-isoleucine [Legrain 1976]; 15 mM for glycine [Legrain 1976]; 40 mM for L-methionine [Legrain 1976]; 63.5 mM for L-serine [Legrain 1976]; 110 mM for L-asparagine [Legrain 1976]; 0.0002 mM for N-delta-(phosphosulfamyl)ornithylalanylhomoarginine (mixed or competitive vs. carbamoyl phosphate) [Templeton 1984]; 0.0009 mM for N-delta-(phosphosulfamyl)ornithylalanylhomoarginine (noncompetitive vs. ornithine) [Templeton 1984]
KM in Escherichia coli: 0.06 mM for Carbamoyl phosphate (Q106E) [Baur 1990]; 0.36 mM for Carbamoyl phosphate (wild type) [Baur 1990]; 0.85 mM for ornithine [Baur 1990]; 0.15 mM for Carbamoyl phosphate (mutant enzyme D231A, at pH 8.5 and 20°C) [Ngu 2020]; 0.22 mM for Carbamoyl phosphate (mutant enzyme E299D, at pH 8.5 and 20°C) [Ngu 2020]; 0.26 mM for Carbamoyl phosphate (mutant enzyme C273A, at pH 8.5 and 20°C) [Ngu 2020]; 0.27 mM for Carbamoyl phosphate (wild type enzyme, at pH 8.5 and 20°C) [Ngu 2020]; 0.28 mM for Carbamoyl phosphate (mutant enzyme R57A, at pH 8.5 and 20°C) [Ngu 2020]; 0.3 mM for Carbamoyl phosphate (mutant enzyme S61A, at pH 8.5 and 20°C) [Ngu 2020]; 0.3 mM for Carbamoyl phosphate (mutant enzyme Y160S, at pH 8.5 and 20°C) [Ngu 2020]; 0.32 mM for Carbamoyl phosphate (mutant enzyme Y229S, at pH 8.5 and 20°C) [Ngu 2020]; 0.33 mM for L-ornithine (mutant enzyme E299Q, at pH 8.5 and 20°C) [Ngu 2020]; 0.33 mM for Carbamoyl phosphate (mutant enzyme Y229F, at pH 8.5 and 20°C) [Ngu 2020]; 0.34 mM for Carbamoyl phosphate (mutant enzyme E299Q, at pH 8.5 and 20°C) [Ngu 2020]; 0.4 mM for L-ornithine (mutant enzyme H272N, at pH 8.5 and 20°C) [Ngu 2020]; 0.4 mM for Carbamoyl phosphate (mutant enzyme Q104L, at pH 8.5 and 20°C) [Ngu 2020]; 0.44 mM for L-ornithine (mutant enzyme R57A, at pH 8.5 and 20°C) [Ngu 2020]; 0.45 mM for L-ornithine (mutant enzyme Y229F, at pH 8.5 and 20°C) [Ngu 2020]; 0.5 mM for Carbamoyl phosphate (mutant enzyme H272N, at pH 8.5 and 20°C) [Ngu 2020]; 0.53 mM for L-ornithine (mutant enzyme S61A, at pH 8.5 and 20°C) [Ngu 2020]; 0.53 mM for Carbamoyl phosphate (mutant enzyme Y160F, at pH 8.5 and 20°C) [Ngu 2020]; 0.53 mM for L-ornithine (wild type enzyme, at pH 8.5 and 20°C) [Ngu 2020]; 0.59 mM for L-ornithine (mutant enzyme D231A, at pH 8.5 and 20°C) [Ngu 2020]; 0.61 mM for L-ornithine (mutant enzyme Y229S, at pH 8.5 and 20°C) [Ngu 2020]; 0.68 mM for L-ornithine (mutant enzyme H272L, at pH 8.5 and 20°C) [Ngu 2020]; 0.73 mM for L-ornithine (mutant enzyme C273A, at pH 8.5 and 20°C) [Ngu 2020]; 0.81 mM for L-ornithine (mutant enzyme Q104L, at pH 8.5 and 20°C) [Ngu 2020]; 0.9 mM for L-ornithine (mutant enzyme E299D, at pH 8.5 and 20°C) [Ngu 2020]; 0.93 mM for Carbamoyl phosphate (mutant enzyme H272L, at pH 8.5 and 20°C) [Ngu 2020]; 1 mM for L-ornithine (mutant enzyme Y160F, at pH 8.5 and 20°C) [Ngu 2020]; 1.4 mM for Carbamoyl phosphate (mutant enzyme D140N, at pH 8.5 and 20°C) [Ngu 2020]; 7.3 mM for L-ornithine (mutant enzyme Y160S, at pH 8.5 and 20°C) [Ngu 2020]
KM in Escherichia coli: 17 mM for L-ornithine (mutant enzyme D140N, at pH 8.5 and 20°C) [Ngu 2020]
kcat in Escherichia coli: 0.48 s-1 for Carbamoyl phosphate (mutant enzyme D231A, at pH 8.5 and 20°C) [Ngu 2020]; 0.7 s-1 for L-ornithine (mutant enzyme D231A, at pH 8.5 and 20°C) [Ngu 2020]; 4.2 s-1 for Carbamoyl phosphate (mutant enzyme H272L, at pH 8.5 and 20°C) [Ngu 2020]; 4.3 s-1 for L-ornithine (mutant enzyme H272L, at pH 8.5 and 20°C) [Ngu 2020]; 4.6 s-1 for Carbamoyl phosphate (mutant enzyme E299Q, at pH 8.5 and 20°C) [Ngu 2020]; 5.1 s-1 for L-ornithine (mutant enzyme E299Q, at pH 8.5 and 20°C) [Ngu 2020]; 7.5 s-1 for Carbamoyl phosphate (mutant enzyme R57A, at pH 8.5 and 20°C) [Ngu 2020]; 8.2 s-1 for L-ornithine (mutant enzyme R57A, at pH 8.5 and 20°C) [Ngu 2020]; 52 s-1 for L-ornithine (mutant enzyme Q104L, at pH 8.5 and 20°C) [Ngu 2020]; 74 s-1 for Carbamoyl phosphate (mutant enzyme S61A, at pH 8.5 and 20°C) [Ngu 2020]; 88 s-1 for Carbamoyl phosphate (mutant enzyme Q104L, at pH 8.5 and 20°C) [Ngu 2020]; 95 s-1 for L-ornithine (mutant enzyme H272N, at pH 8.5 and 20°C) [Ngu 2020]; 110 s-1 for L-ornithine (mutant enzyme Y160F, at pH 8.5 and 20°C) [Ngu 2020]; 120 s-1 for Carbamoyl phosphate (mutant enzyme E299D, at pH 8.5 and 20°C) [Ngu 2020]; 120 s-1 for Carbamoyl phosphate (mutant enzyme Y160F, at pH 8.5 and 20°C) [Ngu 2020]; 130 s-1 for L-ornithine (mutant enzyme Y229F, at pH 8.5 and 20°C) [Ngu 2020]; 140 s-1 for Carbamoyl phosphate (mutant enzyme C273A, at pH 8.5 and 20°C) [Ngu 2020]; 150 s-1 for Carbamoyl phosphate (mutant enzyme Y229F, at pH 8.5 and 20°C) [Ngu 2020]; 170 s-1 for L-ornithine (mutant enzyme C273A, at pH 8.5 and 20°C) [Ngu 2020]; 170 s-1 for L-ornithine (mutant enzyme E299D, at pH 8.5 and 20°C) [Ngu 2020]; 180 s-1 for Carbamoyl phosphate (mutant enzyme H272N, at pH 8.5 and 20°C) [Ngu 2020]; 240 s-1 for L-ornithine (mutant enzyme S61A, at pH 8.5 and 20°C) [Ngu 2020]; 290 s-1 for Carbamoyl phosphate (mutant enzyme Y229S, at pH 8.5 and 20°C) [Ngu 2020]; 300 s-1 for Carbamoyl phosphate (mutant enzyme Y160S, at pH 8.5 and 20°C) [Ngu 2020]; 350 s-1 for L-ornithine (mutant enzyme Y229S, at pH 8.5 and 20°C) [Ngu 2020]; 360 s-1 for Carbamoyl phosphate (mutant enzyme D140N, at pH 8.5 and 20°C) [Ngu 2020]; 410 s-1 for L-ornithine (mutant enzyme Y160S, at pH 8.5 and 20°C) [Ngu 2020]; 410 s-1 for Carbamoyl phosphate (wild type enzyme, at pH 8.5 and 20°C) [Ngu 2020]; 440 s-1 for L-ornithine (wild type enzyme, at pH 8.5 and 20°C) [Ngu 2020]; 460 s-1 for L-ornithine (mutant enzyme D140N, at pH 8.5 and 20°C) [Ngu 2020]
kcat/KM in Escherichia coli: 1.4 mM-1 s-1 for L-ornithine (mutant enzyme D231A, at pH 8.5 and 20°C) [Ngu 2020]; 3.4 mM-1 s-1 for Carbamoyl phosphate (mutant enzyme D231A, at pH 8.5 and 20°C) [Ngu 2020]; 5 mM-1 s-1 for Carbamoyl phosphate (mutant enzyme H272L, at pH 8.5 and 20°C) [Ngu 2020]; 7.1 mM-1 s-1 for L-ornithine (mutant enzyme H272L, at pH 8.5 and 20°C) [Ngu 2020]; 14 mM-1 s-1 for Carbamoyl phosphate (mutant enzyme E299Q, at pH 8.5 and 20°C) [Ngu 2020]; 16 mM-1 s-1 for L-ornithine (mutant enzyme E299Q, at pH 8.5 and 20°C) [Ngu 2020]; 19 mM-1 s-1 for L-ornithine (mutant enzyme R57A, at pH 8.5 and 20°C) [Ngu 2020]; 27 mM-1 s-1 for Carbamoyl phosphate (mutant enzyme R57A, at pH 8.5 and 20°C) [Ngu 2020]; 30 mM-1 s-1 for L-ornithine (mutant enzyme D140N, at pH 8.5 and 20°C) [Ngu 2020]; 46 mM-1 s-1 for L-ornithine (mutant enzyme S61A, at pH 8.5 and 20°C) [Ngu 2020]; 61 mM-1 s-1 for L-ornithine (mutant enzyme Y160S, at pH 8.5 and 20°C) [Ngu 2020]; 80 mM-1 s-1 for L-ornithine (mutant enzyme Q104L, at pH 8.5 and 20°C) [Ngu 2020]; 100 mM-1 s-1 for L-ornithine (mutant enzyme Y160F, at pH 8.5 and 20°C) [Ngu 2020]; 200 mM-1 s-1 for L-ornithine (mutant enzyme E299D, at pH 8.5 and 20°C) [Ngu 2020]; 230 mM-1 s-1 for Carbamoyl phosphate (mutant enzyme Y160F, at pH 8.5 and 20°C) [Ngu 2020]; 240 mM-1 s-1 for L-ornithine (mutant enzyme H272N, at pH 8.5 and 20°C) [Ngu 2020]; 250 mM-1 s-1 for Carbamoyl phosphate (mutant enzyme S61A, at pH 8.5 and 20°C) [Ngu 2020]; 260 mM-1 s-1 for L-ornithine (mutant enzyme C273A, at pH 8.5 and 20°C) [Ngu 2020]; 260 mM-1 s-1 for Carbamoyl phosphate (mutant enzyme Q104L, at pH 8.5 and 20°C) [Ngu 2020]; 290 mM-1 s-1 for Carbamoyl phosphate (mutant enzyme D140N, at pH 8.5 and 20°C) [Ngu 2020]; 310 mM-1 s-1 for L-ornithine (mutant enzyme Y229F, at pH 8.5 and 20°C) [Ngu 2020]; 360 mM-1 s-1 for Carbamoyl phosphate (mutant enzyme H272N, at pH 8.5 and 20°C) [Ngu 2020]; 440 mM-1 s-1 for Carbamoyl phosphate (mutant enzyme Y229F, at pH 8.5 and 20°C) [Ngu 2020]; 560 mM-1 s-1 for Carbamoyl phosphate (mutant enzyme C273A, at pH 8.5 and 20°C) [Ngu 2020]; 590 mM-1 s-1 for L-ornithine (mutant enzyme Y229S, at pH 8.5 and 20°C) [Ngu 2020]; 620 mM-1 s-1 for Carbamoyl phosphate (mutant enzyme E299D, at pH 8.5 and 20°C) [Ngu 2020]; 830 mM-1 s-1 for L-ornithine (wild type enzyme, at pH 8.5 and 20°C) [Ngu 2020]; 920 mM-1 s-1 for Carbamoyl phosphate (mutant enzyme Y229S, at pH 8.5 and 20°C) [Ngu 2020]; 1000 mM-1 s-1 for Carbamoyl phosphate (mutant enzyme Y160S, at pH 8.5 and 20°C) [Ngu 2020]
kcat/KM in Escherichia coli: 1500 mM-1 s-1 for Carbamoyl phosphate (wild type enzyme, at pH 8.5 and 20°C) [Ngu 2020]
Specific activity in Escherichia coli: 2833 µmol/min/mg [Legrain 1976]; 2914 µmol/min/mg [Templeton 1984]
Function in Escherichia coli: metabolism (the binding of carbamoyl phosphate to the enzymes aspartate and ornithine transcarbamoylase reduces the rate of thermal decomposition of carbamoyl phosphate by a factor of >5000. Both of these transcarbamoylases use an ordered-binding mechanism in which carbamoyl phosphate binds first, allowing the formation of an enzyme-carbamoyl phosphate complex. The critical step in the thermal decomposition of carbamoyl phosphate in aqueous solution, in the absence of enzyme, involves the breaking of the C-O bond facilitated by intramolecular proton transfer from the amine to the phosphate. The binding of carbamoyl phosphate to the active sites of the enzymes significantly inhibits this process by restricting the accessible conformations of the bound ligand to those disfavoring the reactive geometry) [Wang 2008]
Variants in Escherichia coli: Q106E (mutant to study the carbamoyl phosphate cooperativity on the anabolic OTCase) [Baur 1990]; C273A (the mutant shows 2.8 and 3.2fold decrease of activity with respect to carbamoyl phosphate and L-ornithine, respectively, compared to the wild type enzyme) [Ngu 2020]; D140N (the mutant shows 5.4 and 28fold decrease of activity with respect to carbamoyl phosphate and L-ornithine, respectively, compared to the wild type enzyme) [Ngu 2020]; D231A (the mutant shows 450 and 580fold decrease of activity with respect to carbamoyl phosphate and L-ornithine, respectively, compared to the wild type enzyme) [Ngu 2020]; E299D (the mutant shows 2.5 and 4.2fold decrease of activity with respect to carbamoyl phosphate and L-ornithine, respectively, compared to the wild type enzyme) [Ngu 2020]; E299Q (the mutant shows 110 and 51fold decrease of activity with respect to carbamoyl phosphate and L-ornithine, respectively, compared to the wild type enzyme) [Ngu 2020]; H272L (the mutant shows 310 and 120fold and decrease of activity with respect to carbamoyl phosphate and L-ornithine, respectively, compared to the wild type enzyme) [Ngu 2020]; H272N (the mutant shows 4.2 and 3.4fold decrease of activity with respect to carbamoyl phosphate and L-ornithine, respectively, compared to the wild type enzyme) [Ngu 2020]; Q104L (the mutant shows 5.9 and 10fold decrease of activity with respect to carbamoyl phosphate and L-ornithine, respectively, compared to the wild type enzyme) [Ngu 2020]; R57A (the mutant shows 57 and 44fold decrease of activity with respect to carbamoyl phosphate and L-ornithine, respectively, compared to the wild type enzyme) [Ngu 2020]; S61A (the mutant shows 6.1 and 1.8fold decrease of activity with respect to carbamoyl phosphate and L-ornithine, respectively, compared to the wild type enzyme) [Ngu 2020]; Y160F (the mutant shows 6.7 and 8.2fold decrease of activity with respect to carbamoyl phosphate and L-ornithine, respectively, compared to the wild type enzyme) [Ngu 2020]; Y160S (the mutant shows 1.5 and 14fold decrease of activity with respect to carbamoyl phosphate and L-ornithine, respectively, compared to the wild type enzyme) [Ngu 2020]; Y229F (the mutant shows 3.5 and 2.7fold decrease of activity with respect to carbamoyl phosphate and L-ornithine, respectively, compared to the wild type enzyme) [Ngu 2020]; Y229S (the mutant shows 1.7 and 1.4fold decrease of activity with respect to carbamoyl phosphate and L-ornithine, respectively, compared to the wild type enzyme) [Ngu 2020]
Subunits in Escherichia coli: trimer (3 * 35000, SDS-PAGE) [Legrain 1976]; trimer (3 * 37500, SDS-PAGE) [Templeton 1984]; homotrimer [Ngu 2020]
Molecular weight in Escherichia coli: 35000 Da (3 * 35000, SDS-PAGE) [Legrain 1976]; 105000 Da [Legrain 1976]; 37500 Da (3 * 37500, SDS-PAGE) [Templeton 1984]; 95000 Da (gel filtration) [Templeton 1984]; 110000 Da (gel filtration) [Ngu 2020]
Thermal stability in Escherichia coli: 68 °C (half-life: 5 min, 8 min with 500 mM KCl, 10 min with 10 mM citrulline, 20 min with 100 mM citrulline, 43 min with 20 mM phosphate, 48 min with 100 mM ornithine, 108 min with 100 mM phosphate, 120 min with 10 mM phosphate and 10 mM ornithine, 122 min with 10 mM phosphate and 100 mM citrulline, more than 200 min with 100 mM phosphate and 100 mM citrulline or with 10 mM phosphate and 100 mM ornithine) [Legrain 1976]; 57 °C (melting temperature, in absence and presence of carbamoyl phosphate) [Wang 2008]; 68 °C (melting temperature of the apoenzyme) [Ngu 2020]
Storage in Escherichia coli: -80°C, prolonged storage, no loss of activity [Templeton 1984]
Crystal structure in Escherichia coli: ornithine carbamoyltransferase-Ndelta-(N'-sulfodiaminophosphinyl)-L-ornithine complex, hanging-drop vapour diffusion, equal volumes of protein are combined with a solution containing 17.8% polyethylene glycol 8000 and 2.2% polyethylene glycol 1000, pyramidal crystals after 1-2 weeks [Langley 2000]
Cloning in Escherichia coli: expression in Escherichia coli [Langley 2000, Baur 1990]; expressed in Escherichia coli BL21(DE3) Tuner cells [Ngu 2020]
Purification in Escherichia coli: heat, ammonium sulfate, DEAE-Sephadex, Sephadex G-200, aminohexyl-Sepharose [Legrain 1976]; N-delta-(phosphonoacetyl)ornithine affinity chromatography, Sephadex G-100 [Templeton 1984]; recombinant enzyme [Langley 2000]; HisTrap column chromatography and Superdex 200 gel filtration [Ngu 2020]
Names used in Escherichia coli: otcase [Baur 1990]; ornithine transcarbamylase [Sriramoju 2018]; OTC [Sriramoju 2018, Ngu 2020]; ornithine transcarbamoylase [Ngu 2020]

Protein in Homo sapiens: normal liver enzyme and enzyme from a liver of a patient with Reye's syndrome [Pierson 1977]; studied in [Kalousek 1978, Shi 1998, Yamaguchi 2006, Yu 2009, Diaz-Munoz 2010, Tang 2012, Ohnishi 2017, Bernstein 2017, He 2019]; ornithine transcarbamoyltransferase deficiency is the most common cause of inherited urea cycle disorders [Morizono 1997]; OTC (P00480) [Shi 2001, Sulkowska 2008]; patients with ornithine transcarbamylase deficiency [Quental 2009]; patients with non-alcoholic steatohepatitis [Tokushige 2009]; patients with Alzheimer's disease [Bensemain 2009]; OTC (P00480) (mRNA isoforms OTC-t1, OTC-t2, and OTC-t3 are transcribed from the OTC gene) [Lopes-Marques 2012]
Reaction and mechanism in Homo sapiens: carbamoyl phosphate + L-ornithine = phosphate + L-citrulline (ping-pong reaction mechanism) [Diaz-Munoz 2010]
Natural substrates and products in Homo sapiens: carbamoyl phosphate + L-ornithine -> phosphate + L-citrulline (ornithine transcarbamylase deficiency is the most common inherited disorder of the urea cycle and is transmitted as an X-linked trait, defects in the OTC gene, especially at clusters of the substrate binding sites, cause a block in ureagenesis resulting in hyperammonemia, which can lead to brain damage and death) [Yamaguchi 2006]; carbamoyl phosphate + L-ornithine -> L-citrulline + phosphate [Tang 2012]; carbamoyl phosphate + L-ornithine -> phosphate + L-citrulline [Ohnishi 2017, Bernstein 2017, He 2019]
Substrates and products in Homo sapiens: carbamoyl phosphate + L-ornithine -> phosphate + L-citrulline [Pierson 1977, Kalousek 1978, Morizono 1997, Yu 2009]; carbamoyl phosphate + L-ornithine -> phosphate + citrulline [Shi 1998]; carbamoyl phosphate + L-ornithine -> phosphate + L-citrulline (the carbamoyl phosphate binding site contains the highly conserved motif Ser90-Thr91-Arg92-Thr93-Arg94, the ornithine binding site contains the His302-Cys303-Leu304-Pro305 motif) [Yamaguchi 2006]; OTC-t1 and OTC-t2 transcripts display heterogeneity at the cleavage sites in a tissue-dependent manner [Lopes-Marques 2012]
Activators (+) in Homo sapiens: activity increases with ionic strength up to 100 mM [Morizono 1997]
Inhibitors (-) in Homo sapiens: L-2,4-diaminobutyric acid [Pierson 1977]; L-2-Amino-4-pentenoic acid [Pierson 1977]; L-2-aminobutyrate (L-isomer) [Pierson 1977]; L-leucine [Pierson 1977]; L-norvaline [Pierson 1977]; 2-mercaptoethanol [Morizono 1997]; dithiothreitol [Morizono 1997]; ornithine (recombinant wild-type enzyme) [Morizono 1997]; Zn2+ [Morizono 1997]
KM in Homo sapiens: 0.13 mM for Carbamoyl phosphate (wild-type, pH 7.7, 37°C) [Yu 2009]; 0.15 mM for Carbamoyl phosphate (mutant K88R, pH 7.7, 37°C) [Yu 2009]; 0.36 mM for L-ornithine (wild-type, pH 7.7, 37°C) [Yu 2009]; 0.42 mM for L-ornithine (mutant K88R, pH 7.7, 37°C) [Yu 2009]; 0.55 mM for L-ornithine (mutant K88Q, pH 7.7, 37°C) [Yu 2009]; 1.24 mM for Carbamoyl phosphate (mutant K88Q, pH 7.7, 37°C) [Yu 2009]
Specific activity in Homo sapiens: 83.3 µmol/min/mg (enzyme from a liver of a Reye's syndrome patient) [Pierson 1977]; 86.5 µmol/min/mg (enzyme from normal liver) [Pierson 1977]; 233 µmol/min/mg [Kalousek 1978]; 40.2 µmol/min/mg (recombinant enzyme) [Morizono 1997]
Function in Homo sapiens: physiological function (arginine biosynthesis) [Sulkowska 2008]; malfunction (inborn deficiency of OTC causes mainly urea cycle-related disorders and leads to hyperammonemic states that may become lethal. Some states of hepatotoxicity are associated woth hepatocyte disruption and release of OTC into the bloodstream) [Diaz-Munoz 2010]; physiological function (OTC is involved in the metabolic transformation of arginine and proline and participates in the urea cycle. OTC is regulated by glucocorticoids and other transcriptional factors, such as C/EFP and HNF-4. OTC is released into the blood stream from liver in case of liver regeneration cell proliferation, extracellular might play a role as signaling molecule) [Diaz-Munoz 2010]; metabolism (the enzyme activity supports nitric oxide production in nitrergic neurons) [Bernstein 2017]
Expression in Homo sapiens: up-regulated (in patients with Alzheimer's disease, ornithine carbamoyltransferase is expressed in brain, but not in controls. Ornithine carbamoyltransferase expression is strictly restricted to vascular endothelial cells. Ornithine carbamoyltransferase activity is 880% increased in the cerebrospinal fluid of probable Alzheimer's disease cases compared with controls. Rare haplotypes may be associated with the risk of Alzheimer's disease through a possible modulation of the methylation of the ornithine carbamoyltransferase promoter) [Bensemain 2009]; down-regulated (lower enzyme expression is observed in hepatocellular carcinoma cells and tissues compared with primary human hepatocytes) [He 2019]
Localisation in Homo sapiens: mitochondrial matrix [Diaz-Munoz 2010]; mitochondrion [Tang 2012]
Source tissue in Homo sapiens: liver [Pierson 1977, Kalousek 1978, Lopes-Marques 2012]; Chang liver cell [Yu 2009]; HEK-293T cell [Yu 2009]; epithelial cell [Diaz-Munoz 2010]; intestine [Diaz-Munoz 2010]; liver (high content) [Diaz-Munoz 2010]; brain (OTC-t3) [Lopes-Marques 2012]; two major transcripts, OTC-t1 and OTC-t2, are more highly expressed than any of the other isoforms in all the tissues analyzed [Lopes-Marques 2012]; skeletal muscle [Lopes-Marques 2012]; small intestine [Lopes-Marques 2012]; Hep-G2 cell [Tang 2012, He 2019]; hepatocyte (primary) [Tang 2012]; blood serum [Ohnishi 2017]; brain (the enzyme is expressed in a small number of nitrergic neurons) [Bernstein 2017]; HEP-3B cell [He 2019]; hepatocyte [He 2019]; hepatoma cell [He 2019]; Huh-7 cell [He 2019]; MIHA cell [He 2019]; PLC-PRF-5 cell [He 2019]; SK-HEP-1 cell [He 2019]
Post-translational modification in Homo sapiens: ornithine carbamoyltransferase is acetylated at lysine residues, including K88, which is also mutated in ornithine carbamoyltransferase-deficient patients. K88 acetylation decreases the affinity for carbamoyl phosphate, and the maximum velocity, whereas the Km for ornithine is not affected. K88 acetylation is regulated by both extracellular glucose and amino acid availabilit [Yu 2009]
Variants in Homo sapiens: R277W (shows no substrate inhibition by ornithine, 70fold lower affinity for L-ornithine) [Morizono 1997]; screening and analysis of naturally occuring mutations and polymorphisms in the OTC gene, defects in the OTC gene cause a block in ureagenesis resulting in hyperammonemia, which can lead to brain damage and death, phenotypes of mutated individuals, overview [Yamaguchi 2006]; K88Q (less than 1% of wild-type activity) [Yu 2009]; K88R (mutant retains substantial enzymatic activity) [Yu 2009]; computer model of molecular dynamic [Sulkowska 2008]
Subunits in Homo sapiens: trimer (3 * 36500, SDS-PAGE) [Pierson 1977]; trimer (SDS-PAGE under reducing conditions) [Kalousek 1978]; trimer (crystal structure determination) [Shi 1998]; trimer [Diaz-Munoz 2010]
Molecular weight in Homo sapiens: 36500 Da (3 * 36500, SDS-PAGE) [Pierson 1977]; 110000 Da (gel filtration) [Pierson 1977]; 114000 Da (gel filtration, glycerol density gradient centrifugation) [Kalousek 1978]; 38000 Da [Diaz-Munoz 2010]
pH optimum in Homo sapiens: 7.7 (triethanolamine buffer, 85% of maximal activity at pH 8.5, 25% of maximal activity at pH 6.8) [Kalousek 1978]; 8 (gradual loss of activity above pH 8.5 or below pH 6.5) [Morizono 1997]; 7.4 (assay at) [Tang 2012]
pH range in Homo sapiens: 6.8-8.5 (approx. 85% of maximal activity at pH 6.8, approx. 25% of maximal activity at pH 8.5) [Kalousek 1978]
Temperature optimum in Homo sapiens: 37 °C (assay at) [Tang 2012]
pH stability in Homo sapiens: 5.8-8.2 (120 min, 37°C, stable) [Kalousek 1978]
Thermal stability in Homo sapiens: -50-60 °C (stable) [Kalousek 1978]; 51 °C (R277W mutant enzyme, 50% loss of activity) [Morizono 1997]; 56 °C (recombinant enzyme, 50% loss of activity) [Morizono 1997]
Stability in Homo sapiens: cetyltrimethylammonium stabilizes enzyme in crude extract against heat inactivation in presence of the detergent [Kalousek 1978]; loss of activity after the second thawing [Kalousek 1978]
Storage in Homo sapiens: -20°C, 50% glycerol, 10 mM potassium phosphate, pH 7.0, 1 mM 2-mercaptoethanol, 4 months, no loss of activity [Kalousek 1978]; -50°C, indefinitely [Kalousek 1978]; -20°C, 20 mM Tris acetate, 2 mM EDTA, pH 7.4, 50% glycerol, no loss of activity [Morizono 1997]
Crystal structure in Homo sapiens: ornithine transcarbamoylase-carbamoylphosphate complex, X-ray structure at 2.4-2.6 A resolution [Shi 2001]; complexed with the bisubstrate analog N-phosphoacetyl-L-ornithine [Shi 1998]
Cloning in Homo sapiens: coexpression with GroES and GroEL in Escherichia coli [Morizono 1997]; three different splicing isoforms, OTC-t1, OTC-t2, and OTC-t3, all three isoforms use a canonical AAUAAA hexamer that is predicted to fold into a hairpin secondary structure which might be exposed to the cleavage and polyadenylation specificity factor. In addition, the OTC-t1 and OTC-t2 transcripts display heterogeneity at the cleavage sites in a tissue-dependent manner. Secondary structure of the OTC mRNA polyA signals, overview [Lopes-Marques 2012]; stable overexpression of arginase I and ornithine transcarbamylase in HepG2 cells using a eukaryotic dual gene expression vector pBudCE4.1, the co-expression improves ammonia detoxification of the cells, improvement of HepG2 cell function, overview [Tang 2012]
Purification in Homo sapiens: enzyme from normal liver and liver of a Reye's syndrome patient, DEAE-cellulose, hydroxylapatite, Sephadex G-200 [Pierson 1977]; recombinant wild-type and R277W mutant enzyme, ammonium sulfate, delta-N-(phosphonacetyl)-L-ornithine affinity chromatography [Morizono 1997]
Application in Homo sapiens: medicine (use of multiplex ligation-dependent probe amplification methodology to three ornithine transcarbamylase deficiency patients, two females and one male, reveals copy number alterations of ornithine transcarbamylase exons in all of them. The two females are heterozygous for deletions of either exon 2 or exons 6-9, and the male is confirmed to lack all exons. Females' characterization of the deletion breakpoints reveal mutations corresponding to exon 2 and exon 6-9 deletions, respectively. Exon 2 deletion probably results from replication slippage facilitated by a secondary structure formed by two inverted Alu repeats, whereas an Alu-Alu homologous recombination is probably responsible for the exon 6_9 deletion) [Quental 2009]; medicine (in patients with non-alcoholic steatohepatitis, the serum levels of ornithine carbamoyltransferase and the ratios of ornithine carbamoyltransferase:alanine amino transferase and ornithine carbamoyltransferase:aspartate amino transferase are increased in parallel with the progression of on-alcoholic steatohepatitis. Especially, ornithine carbamoyltransferase and both ratios are markedly increased in hepatocellular carcinoma. As for the relationship between fibrosis grade and ornithine carbamoyxltransferase, the serum ornthine carbamoyltransferase levels and theratio of ornithine carbamoyltransferase:alanine amino transferase levels are increased in parallel with liver fibrosis. In non-alcoholic steatohepatitis patients with alanine amino transferase within normal range, about 30% show elevation of ornithine carbamoyltransferase) [Tokushige 2009]; medicine (ornithine carbamoyltransferase is acetylated at lysine resiudes, including K88, which is also mutated in ornithine carbamoyltransferase-deficient patients. K88 acetylation decreases the affinity for carbamoyl phosphate, and the maximum velocity, whereas the Km for ornithine is not affected) [Yu 2009]; medicine (in patients with Alzheimer's disease, ornithine carbamoyltransferase is expressed in brain, but not in controls. Ornithine carbamoyltransferase expression is strictly restricted to vascular endothelial cells. Ornithine carbamoyltransferase activity is 880% increased in the cerebrospinal fluid of probable Alzheimer's disease cases compared with controls. Rare haplotypes may be associated with the risk of Alzheimer's disease through a possible modulation of the methylation of the ornithine carbamoyltransferase promoter) [Bensemain 2009]
Application in Homo sapiens: biotechnology (HepG2 is an immortalized human hepatoma cell line that has been used for research into bioartificial liver systems. However, a low level of ammonia detoxification is its biggest drawback. Stable overexpression of arginase I and ornithine transcarbamylase in HepG2 cells improves its ammonia detoxification) [Tang 2012]; medicine (measurement of serum enzyme concentration is a useful marker of disease severity, and thus can be a useful marker for a high risk of hepatocellular carcinoma occurrence) [Ohnishi 2017]; medicine (enzyme downregulation is associated with poor prognosis in hepatocellular carcinoma) [He 2019]
Names used in Homo sapiens: otcase [Shi 1998, Sulkowska 2008]; OTC [Yamaguchi 2006, Diaz-Munoz 2010, Lopes-Marques 2012, Tang 2012, Ohnishi 2017, Bernstein 2017, He 2019]; ornithine transcarbamylase [Sulkowska 2008, Lopes-Marques 2012, Tang 2012, Bernstein 2017, He 2019]; ornithine transcarbamoylase [Diaz-Munoz 2010, Ohnishi 2017]; ornithine transcarbamylase 3 [Lopes-Marques 2012]

References:
[Legrain 1976] Legrain, C.; Stalon, V. Ornithine carbamoyltransferase from Escherichia coli W. Purification, structure and steady-state kinetic analysis (1976), Eur. J. Biochem., 63, 289-301.
[Templeton 1984] Templeton, M.D.; Sullivan, P.A.; Sheperd, M.G. The inhibition of ornithine transcarbamoylase from Escherichia coli W by phaseolotoxin (1984), Biochem. J., 224, 379-388.
[Pierson 1977] Pierson, D.L.; Cox, S.L.; Gilbert, B.E. Human ornithine transcarbamylase. Purification and characterization of the enzyme from normal liver and the liver of a Reyes syndrome patient (1977), J. Biol. Chem., 252, 6464-6469.
[Kalousek 1978] Kalousek, F.; Francois, B.; Rosenberg, L.E. Isolation and characterization of ornithine transcarbamylase from normal human liver (1978), J. Biol. Chem., 253, 3939-3944.
[Morizono 1997] Morizono, H.; Tuchman, M.; Rajagopal, B.S.; McCann, M.T.; Listrom, C.D.; Yuan, X.; Venugopal, D.; Barany, G.; Allewell, N.M. Expression, purification and kinetic characterization of wild-type human ornithine transcarbamylase and a recurrent mutant that produces 'late onset' hyperammonemia (1997), Biochem. J., 322, 625-631.
[Langley 2000] Langley, D.B.; Templeton, M.D.; Fields, B.A.; Mitchell, R.E.; Collyer, C.A. Mechanism of inactivation of ornithine transcarbamoylase by Nd-(N'-sulfodiaminophosphinyl)-L-ornithine, a true transition state analogue? Crystal structure and implications for catalytic mechanism (2000), J. Biol. Chem., 275, 20012-20019.
[Shi 2001] Shi, D.; Morizono, H.; Yu, X.; Tong, L.; Allewell, N.M.; Tuchman, M. Human ornithine transcarbamylase: crystallographic insights into substrate recognition and conformational changes (2001), Biochem. J., 354, 501-509.
[Baur 1990] Baur, H.; Tricot, C.; Stalon, V.; Haas, D. Converting catabolic ornithine carbamoyltransferase to an anabolic enzyme (1990), J. Biol. Chem., 265, 14728-14731.
[Shi 1998] Shi, D.; Morizono, H. 1.85-A resolution crystal structure of human ornithine transcarbamoylase complexed with N-phosphoacetyl-L-ornithine (1998), J. Biol. Chem., 273, 34247-34254.
[Yamaguchi 2006] Yamaguchi, S.; Brailey, L.L.; Morizono, H.; Bale, A.E.; Tuchman, M. Mutations and polymorphisms in the human ornithine transcarbamylase (OTC) gene (2006), Hum. Mutat., 27, 626-632.
[Quental 2009] Quental, R.; Azevedo, L.; Rubio, V.; Diogo, L.; Amorim, A. Molecular mechanisms underlying large genomic deletions in ornithine transcarbamylase (OTC) gene (2009), Clin. Genet., 75, 457-464.
[Tokushige 2009] Tokushige, K.; Hashimoto, E.; Noto, H.; Yatsuji, S.; Tobari, M.; Torii, N.; Taniai, M.; Shiratori, K.; Murayama, H. Clinical significance of serum ornithine carbamoyltransferase in patients with non-alcoholic steatohepatitis (2009), Hepatol. Res., 39, 939-943.
[Yu 2009] Yu, W.; Lin, Y.; Yao, J.; Huang, W.; Lei, Q.; Xiong, Y.; Zhao, S.; Guan, K.L. Lysine 88 acetylation negatively regulates ornithine carbamoyltransferase activity in response to nutrient signals (2009), J. Biol. Chem., 284, 13669-13675.
[Bensemain 2009] Bensemain, F.; Hot, D.; Ferreira, S.; Dumont, J.; Bombois, S.; Maurage, C.; Huot, L.; Hermant, X.; Levillain, E.; Hubans, C.; Hansmannel, F.; Chapuis, J.; Hauw, J.; Schraen, S.; Lemoine, Y.; Buee, L.; Berr, C.; Mann, D.; Pasquier, F.; Amouyel, P.; Lambert, J.C. Evidence for induction of the ornithine transcarbamylase expression in Alzheimers disease (2009), Mol. Psychiatry, 14, 106-116.
[Wang 2008] Wang, Q.; Xia, J.; Guallar, V.; Krilov, G.; Kantrowitz, E.R. Mechanism of thermal decomposition of carbamoyl phosphate and its stabilization by aspartate and ornithine transcarbamoylases (2008), Proc. Natl. Acad. Sci. USA, 105, 16918-16923.
[Sulkowska 2008] Sulkowska, J.I.; Sulkowski, P.; Szymczak, P.; Cieplak, M. Stabilizing effect of knots on proteins (2008), Proc. Natl. Acad. Sci. USA, 105, 19714-19719.
[Diaz-Munoz 2010] Diaz-Munoz, M.; Hernandez-Munoz, R. Molecular and biochemical features of the mitochondrial enzyme ornithine transcarbamylase: a possible new role as a signaling factor (2010), Curr. Med. Chem., 17, 2253-2260.
[Lopes-Marques 2012] Lopes-Marques, M.; Pereira-Castro, I.; Amorim, A.; Azevedo, L. Characterization of the human ornithine transcarbamylase 3 untranslated regulatory region (2012), DNA Cell Biol., 31, 427-433.
[Tang 2012] Tang, N.; Wang, Y.; Wang, X.; Zhou, L.; Zhang, F.; Li, X.; Chen, Y. Stable overexpression of arginase I and ornithine transcarbamylase in HepG2 cells improves its ammonia detoxification (2012), J. Cell. Biochem., 113, 518-527.
[Sriramoju 2018] Sriramoju, M.K.; Yang, T.J.; Hsu, S.D. Comparative folding analyses of unknotted versus trefoil-knotted ornithine transcarbamylases suggest stabilizing effects of protein knots (2018), Biochem. Biophys. Res. Commun., 503, 822-829 .
[Ohnishi 2017] Ohnishi, M.; Higuchi, A.; Matsumura, H.; Arakawa, Y.; Nakamura, H.; Nirei, K.; Yamamoto, T.; Yamagami, H.; Ogawa, M.; Gotoda, T.; Matsuoka, S.; Nakajima, N.; Sugitani, M.; Moriyama, M.; Murayama, H. Involvement of ornithine carbamoyltransferase in the progression of chronic hepatitis C and liver cirrhosis (2017), Int. J. Med. Sci., 14, 629-638 .
[Bernstein 2017] Bernstein, H.G.; Dobrowolny, H.; Keilhoff, G.; Steiner, J. In human brain ornithine transcarbamylase (OTC) immunoreactivity is strongly expressed in a small number of nitrergic neurons (2017), Metab. Brain Dis., 32, 2143-2147 .
[He 2019] He, L.; Cai, X.; Cheng, S.; Zhou, H.; Zhang, Z.; Ren, J.; Ren, F.; Yang, Q.; Tao, N.; Chen, J. Ornithine transcarbamylase downregulation is associated with poor prognosis in hepatocellular carcinoma (2019), Oncol. Lett., 17, 5030-5038 .
[Ngu 2020] Ngu, L.; Winters, J.N.; Nguyen, K.; Ramos, K.E.; DeLateur, N.A.; Makowski, L.; Whitford, P.C.; Ondrechen, M.J.; Beuning, P.J. Probing remote residues important for catalysis in Escherichia coli ornithine transcarbamoylase (2020), PLoS ONE, 15, e0228487 .